MNXR184931: protein-N(pi)-phosphohistidine--D-glucosaminate phosphotransferase

Reaction: 2-amino-2-deoxy-D-gluconate 6-phosphate [side 1] + Protein-Histidines [side 1] = H(+) [side 1] + 2-amino-2-deoxy-D-gluconate [side 2] + N(pros)-phospho-L-histidine residue [side 1]
Mass and charge balanced. Transport between compartments.
Compounds:
- 2-amino-2-deoxy-D-gluconate 6-phosphate (MNXM146133; chebi:75705), C6H12NO9P, charge -2, SMILES [NH3+][C@@H](C(=O)[O-])[C@@H](O)[C@H](O)[C@H](O)COP(=O)([O-])[O-]
- Protein-Histidines (MNXM680853; seedM:cpd27934), C6H8N3O*2, charge 1, SMILES [*][NH2+][C@@H](CC1=CNC=N1)C([*])=O
- H(+) (MNXM1; mnx:PROTON), H, charge 1, SMILES [H+]
- 2-amino-2-deoxy-D-gluconate (MNXM2469; chebi:58269), C6H13NO6, charge 0, SMILES [NH3+][C@@H](C(=O)[O-])[C@@H](O)[C@H](O)[C@H](O)CO
- N(pros)-phospho-L-histidine residue (MNXM726468; chebi:64837), C6H6N3O4P*2, charge -2, SMILES [*]N[C@@H](CC1=CN=CN1P(=O)([O-])[O-])C([*])=O
EC numbers: 2.7.1.203 (protein-N(pi)-phosphohistidine--D-glucosaminate phosphotransferase)

The same reaction in each source database:
- ModelSEED rxn43038: Glucosaminate [outside] + PTSH-PHOSPHORYLATED [inside] = Protein-Histidines [inside] + 6-Phospho-D-glucosaminate [inside]
